EC 4.2.3.109: (-)-sabinene synthase

Reaction catalysed:
- (2E)-geranyl diphosphate = (1S,5S)-sabinene + diphosphate
Comments:
- Isolated from Pinus contorta (lodgepole pine) as cyclase I and from Conocephalum conicum (liverwort).
Class: Lyases (EC 4.-.-.-) > Carbon-oxygen lyases (EC 4.2.-.-) > Acting on phosphates (EC 4.2.3.-)
Rhea reactions: (2E)-geranyl diphosphate = (1S,5S)-sabinene + diphosphate (RHEA:25508)
Cofactors recorded on its proteins: Mg(2+) (1), Mn(2+) (1)
Pathways recorded on its proteins:
- Terpene metabolism; oleoresin biosynthesis (1)
- Secondary metabolite biosynthesis; terpenoid biosynthesis (1)

Swiss-Prot proteins (1 in 1 organisms):
- Pinus contorta (Shore pine) (Lodgepole pine): TPS-1,8cin (R9QMZ0)
